GID4: pathway-derived functional interactions
Reactome functional interaction network. Organism: Homo sapiens.

GID4 acts on [catalysis] LDHA, PKM, RPS27A, UBA52, UBB, UBC.
GID4 is functionally linked, without direction, to [same complex] ARMC8, GID8, MAEA, MKLN1, RANBP9, RMND5A, RMND5B, WDR26.